Formimidoyltransferase-cyclodeaminase (gene FTCD, UniProt O95954, HMDBP00686, locus 21q22.3); also called FTCD, Formimidoyltetrahydrofolate cyclodeaminase, Formiminotetrahydrofolate cyclodeaminase, Formiminotransferase-cyclodeaminase, Glutamate formimidoyltransferase, Glutamate formiminotransferase, Glutamate formyltransferase, LCHC1

Organism: Homo sapiens
Type: enzyme
EC: 2.1.2.5, 4.3.1.4
Location: Cytoplasm; Golgi apparatus; cytoskeleton; centrosome; centriole
General function: Involved in catalytic activity
Specific function: Folate-dependent enzyme, that displays both transferase and deaminase activity. Serves to channel one-carbon units from formiminoglutamate to the folate pool. Binds and promotes bundling of vimentin filaments originating from the Golgi (By similarity).
Domains: FTCD (PF02971), FTCD_C (PF04961), FTCD_N (PF07837)

Reactions
reaction R02287 (experimental data)
reaction R02302 (experimental data)
reaction R03189 (experimental data)

Pathways
Folate malabsorption, hereditary (SMP00724); Histidine metabolism (SMP00044); Histidine metabolism (map00340); Histidinemia (SMP00191); L-histidine degradation into L-glutamate; Methotrexate Action Pathway (SMP00432); Methylenetetrahydrofolate Reductase Deficiency (MTHFRD) (SMP00543); One carbon pool by folate (map00670); One carbon pool by folate (map00670); tetrahydrofolate interconversion

Associated metabolites
Folinic acid; Tetrahydrofolic acid; 5,10-Methenyltetrahydrofolic acid; Formiminoglutamic acid; L-Glutamic acid (PMID 17139284, 17016423, 9837973); Pyridoxal 5'-phosphate; 5-Formiminotetrahydrofolic acid; Ammonia; Famotidine; N-Formyl-L-glutamic acid; Folic acid; Hydrogen Ion

Gene Ontology
Biological process: tetrahydrofolate interconversion; cytoskeleton organization; histidine catabolic process; folic acid-containing compound metabolic process; histidine catabolic process to glutamate and formamide; histidine catabolic process to glutamate and formate
Cellular component: centriole; cytosol; Golgi apparatus
Function: folic acid binding; binding; catalytic activity; transferase activity; carboxylic acid binding; amino acid binding
Molecular function: formimidoyltetrahydrofolate cyclodeaminase activity; glutamate formimidoyltransferase activity; folic acid binding
Process: metabolic process; cellular metabolic process

References
PMID 15489334, PMID 14759258, PMID 10773664, PMID 10029623, PMID 16534631, PMID 12815595